FANCF: innate immunity interactions
Curated in InnateDB. Organism: Homo sapiens.

FANCF interacts with IRF8 (transcriptional regulation; FANCF dna). chromatin immunoprecipitation assays, monocyte, histiocytic lymphoma cell, PMID 19801548; affinity chromatography technology, monocyte, histiocytic lymphoma cell, PMID 19801548; electrophoretic mobility supershift assay, monocyte, histiocytic lymphoma cell, PMID 19801548
FANCF interacts with PRDM1 (physical association; FANCF dna). chromatin immunoprecipitation assay, B cell, plasmacytoma cell line, PMID 20421211